An enzyme

Reaction
ATP + pantetheine 4'-phosphate = diphosphate + 3'-dephospho-CoA

Reactions in KEGG
ATP + Pantetheine 4'-phosphate <=> Diphosphate + Dephospho-CoA (R03035)

Substrates
ATP; pantetheine 4'-phosphate

Products
diphosphate; 3'-dephospho-CoA

Pathways
Pantothenate and CoA biosynthesis (map00770)
Metabolic pathways (map01100)

The enzyme described above: pantetheine-phosphate adenylyltransferase
EC 2.7.7.3
Class: Transferases > Transferring phosphorus-containing groups > Nucleotidyltransferases
Systematic name: ATP:pantetheine-4'-phosphate adenylyltransferase
Also called: dephospho-CoA pyrophosphorylase; pantetheine phosphate adenylyltransferase; dephospho-coenzyme A pyrophosphorylase; 3'-dephospho-CoA pyrophosphorylase

Comment
The enzyme from several bacteria (e.g. Escherichia coli, Bacillus subtilis and Haemophilus influenzae) has been shown to be bifunctional and also to possess the activity of EC 2.3.1.157, glucosamine-1-phosphate N-acetyltransferase.

Orthologs
pantetheine-phosphate adenylyltransferase (coaD, kdtB, K00954): E. coli coaD
pantetheine-phosphate adenylyltransferase (K02201): budding yeast CAB4; Arabidopsis COAD
phosphopantetheine adenylyltransferase / dephospho-CoA kinase (COASY, K02318): human COASY

History
EC 2.7.7.3 created 1961, modified 2002

References
HOAGLAND MB and NOVELLI GD. Biosynthesis of coenzyme A from phospho-pantetheine and of pantetheine from pantothenate. J Biol Chem 207:767-73 (1954) PMID:13163064
NOVELLI GD. Enzymatic synthesis and structure of CoA. Fed Proc 12:675-81 (1953) PMID:13107738
Martin DP and Drueckhammer DG. Separate enzymes catalyze the final two steps of coenzyme A biosynthesis in Brevibacterium ammoniagenes: purification of pantetheine phosphate adenylyltransferase. Biochem Biophys Res Commun 192:1155-61 (1993) PMID:8389542
Geerlof A et al. Purification and characterization of phosphopantetheine adenylyltransferase from Escherichia coli. J Biol Chem 274:27105-11 (1999) PMID:10480925
Izard T et al. Cubic crystals of phosphopantetheine adenylyltransferase from Escherichia coli. Acta Crystallogr D Biol Crystallogr 55 ( Pt 6):1226-8 (1999) PMID:10329792
